One subsystem of iSynCJ816, a genome-scale metabolic model of Synechocystis sp. PCC 6803: 1 reaction.
The model file names no subsystems; reactions are grouped by the subsystem or pathway that their identifiers have in BiGG, VMH, KEGG or MetaCyc, so a group may be only a fragment of its pathway.

1. Ammomnium proton dissociation
   H+ + Ammonia <=> Ammonium  (cytosol)

Subsystem: Other